L-tryptophan biosynthesis in Desulforudis audaxviator (strain MP104C)

Class: Amino-acid biosynthesis

Sub-pathway: L-tryptophan from chorismate
Step 2 of 5: Anthranilate phosphoribosyltransferase, gene trpD (Daud_1189), UniProt B1I3Z8, EC 2.4.2.18
  N-(5-phospho-beta-D-ribosyl)anthranilate + diphosphate = 5-phospho-alpha-D-ribose 1-diphosphate + anthranilate [RHEA:11768]
  Cofactors: Mg(2+)
  Function: Catalyzes the transfer of the phosphoribosyl group of 5-phosphorylribose-1-pyrophosphate (PRPP) to anthranilate to yield N-(5'-phosphoribosyl)-anthranilate (PRA).
  Evidence for the pathway: by sequence model
Step 3 of 5: N-(5'-phosphoribosyl)anthranilate isomerase, gene trpF (Daud_1187), UniProt B1I3Z6, EC 5.3.1.24
  N-(5-phospho-beta-D-ribosyl)anthranilate = 1-(2-carboxyphenylamino)-1-deoxy-D-ribulose 5-phosphate [RHEA:21540]
  Evidence for the pathway: by sequence model
